# CypA signalling
Organism: Homo sapiens
Source: CellChatDB v2

Ligand -> receptor pairs (+ joins subunits):
PPIA -> BSG (secreted signaling; PMID 36012604)

Ligand-side genes: PPIA (Peptidyl-prolyl cis-trans isomerase A)
Receptor genes: BSG (Basigin)